Fatty acid biosynthesis in Xanthomonas citri pv. citri (strain 306)

Class: Lipid metabolism

Member: Acyl carrier protein, gene acpP (XAC1128), UniProt P63446
  Location: Cytoplasm
  Function: Carrier of the growing fatty acid chain in fatty acid biosynthesis.
  Evidence for the pathway: by sequence model
Member: 3-hydroxydecanoyl-[acyl-carrier-protein] dehydratase, gene fabA (XAC3623), UniProt Q8PGJ2, EC 4.2.1.59, 5.3.3.14
  a (3R)-hydroxyacyl-[ACP] = a (2E)-enoyl-[ACP] + H2O [RHEA:13097]
  (3R)-hydroxydecanoyl-[ACP] = (2E)-decenoyl-[ACP] + H2O [RHEA:41860]
  (2E)-decenoyl-[ACP] = (3Z)-decenoyl-[ACP] [RHEA:23568]
  Location: Cytoplasm
  Evidence for the pathway: by sequence model
Member: Beta-ketoacyl-[acyl-carrier-protein] synthase III, gene fabH (XAC1123), UniProt Q8PNE8, EC 2.3.1.180
  malonyl-[ACP] + acetyl-CoA + H(+) = 3-oxobutanoyl-[ACP] + CO2 + CoA [RHEA:12080]
  Location: Cytoplasm
  Evidence for the pathway: by sequence model
Member: Enoyl-[acyl-carrier-protein] reductase [NADH], gene fabV (XAC0141), UniProt Q8PR25, EC 1.3.1.9
  a 2,3-saturated acyl-[ACP] + NAD(+) = a (2E)-enoyl-[ACP] + NADH + H(+) [RHEA:10240]
  Function: Involved in the final reduction of the elongation cycle of fatty acid synthesis (FAS II). Catalyzes the reduction of a carbon-carbon double bond in an enoyl moiety that is covalently linked to an acyl carrier protein (ACP).
  Evidence for the pathway: by sequence model
